MNXR176647: RXN-13272.c

Reaction: UDP-2-acetamido-4-dehydro-2,6-dideoxy-beta-D-glucose (MNXM1785) = 2 H(+) (MNXM1) + UDP-2-acetamido-2,6-dideoxy-alpha-D-xylo-hex-4-ulose (MNXM741286)
Mass and charge balanced.
Compounds:
- UDP-2-acetamido-4-dehydro-2,6-dideoxy-beta-D-glucose (MNXM1785; chebi:17867), C17H25N3O16P2, charge 0, SMILES CC(=O)N[C@H]1[C@H](OP(=O)(O)OP(=O)(O)OC[C@H]2O[C@@H](N3C=CC(=O)NC3=O)[C@H](O)[C@@H]2O)O[C@H](C)C(=O)[C@@H]1O
- H(+) (MNXM1; mnx:PROTON), H, charge 1, SMILES [H+]
- UDP-2-acetamido-2,6-dideoxy-alpha-D-xylo-hex-4-ulose (MNXM741286; chebi:62375), C17H23N3O16P2, charge -2, SMILES CC(=O)N[C@H]1[C@@H](OP(=O)([O-])OP(=O)([O-])OC[C@H]2O[C@@H](N3C=CC(=O)NC3=O)[C@H](O)[C@@H]2O)O[C@H](C)C(=O)[C@@H]1O

The same reaction in each source database:
- ModelSEED rxn23519 (RXN-13272.c): UDP-2-acetamido-4-dehydro-2,6-dideoxyglucose = UDP-2-acetamido-2,6-dideoxy-alpha-D-xylo-4-hexulose
